Gmpr2 (MGI:MGI:1917903)
GO-CAM causal activity model. Organism: Mus musculus.

Annotated activities:
- Gmpr2 has GMP reductase activity [sequence orthology: PMID 12669231]
- Gmpr2 acts causally upstream of or within GMP catabolic process [sequence orthology: PMID 12669231]
- Gmpr2 acts causally upstream of or within monocyte differentiation [sequence orthology: PMID 12669231]